RHEA:46528: acyl-CoA 5-desaturase

Enzyme classification: EC 1.14.19.37, acyl-CoA 5-desaturase
Equation: (11Z,14Z,17Z)-eicosatrienoyl-CoA + 2 Fe(II)-[cytochrome b5] + O2 + 2 H(+) = (5Z,11Z,14Z,17Z)-eicosatetraenoyl-CoA + 2 Fe(III)-[cytochrome b5] + 2 H2O
Left side:
- (11Z,14Z,17Z)-eicosatrienoyl-CoA [(11Z,14Z,17Z)-icosatrienoyl-CoA(4−)]: CHEBI:74328; formula C41H64N7O17P3S, charge -4; SMILES CC/C=C\C/C=C\C/C=C\CCCCCCCCCC(=O)SCCNC(=O)CCNC(=O)[C@H](O)C(C)(C)COP(=O)([O-])OP(=O)([O-])OC[C@H]1O[C@@H](n2cnc3c(N)ncnc32)[C@H](O)[C@@H]1OP(=O)([O-])[O-]
- O2 [dioxygen]: CHEBI:15379; formula O2, charge 0; SMILES O=O
- 2 x Fe(II)-[cytochrome b5]: GENERIC:10438; reactive part Fe(2+) (CHEBI:29033)
- 2 x H(+) [hydron]: CHEBI:15378; formula H, charge 1; SMILES [H+]
Right side:
- (5Z,11Z,14Z,17Z)-eicosatetraenoyl-CoA [(5Z,11Z,14Z,17Z)-icosatetraenoyl-CoA(4−)]: CHEBI:78664; formula C41H62N7O17P3S, charge -4; SMILES CC/C=C\C/C=C\C/C=C\CCCC/C=C\CCCC(=O)SCCNC(=O)CCNC(=O)[C@H](O)C(C)(C)COP(=O)([O-])OP(=O)([O-])OC[C@H]1O[C@@H](n2cnc3c(N)ncnc32)[C@H](O)[C@@H]1OP(=O)([O-])[O-]
- 2 x Fe(III)-[cytochrome b5]: GENERIC:10439; reactive part Fe(3+) (CHEBI:29034)
- 2 x H2O [water]: CHEBI:15377; formula H2O, charge 0; SMILES O
Reaction SMILES (left to right): CC/C=C\C/C=C\C/C=C\CCCCCCCCCC(=O)SCCNC(=O)CCNC(=O)[C@H](O)C(C)(C)COP(=O)([O-])OP(=O)([O-])OC[C@H]1O[C@@H](N2C=NC3=C2N=CN=C3N)[C@H](O)[C@@H]1OP(=O)([O-])[O-].[Fe+2].[Fe+2].O=O.[H+].[H+]>>CC/C=C\C/C=C\C/C=C\CCCC/C=C\CCCC(=O)SCCNC(=O)CCNC(=O)[C@H](O)C(C)(C)COP(=O)([O-])OP(=O)([O-])OC[C@H]1O[C@@H](N2C=NC3=C2N=CN=C3N)[C@H](O)[C@@H]1OP(=O)([O-])[O-].[Fe+3].[Fe+3].[H]O[H].[H]O[H]
Status: approved, chemically balanced.
Cross-references: MetaCyc RXN-11678
Specific form of: (11Z,14Z,17Z)-eicosatrienoyl-CoA + AH2 + O2 = (5Z,11Z,14Z,17Z)-eicosatetraenoyl-CoA + A + 2 H2O (RHEA:42164)

Enzymes curated in Swiss-Prot (1 proteins, 1 organisms):
- Caenorhabditis elegans: fat-4, Delta(5) fatty acid desaturase fat-4 (G5EG11; physiological direction left-to-right; experimental; PMID:9917342)

Literature: PMID:17384161, PMID:9917342
